References for The Rotavirus Non-structural Glycoprotein 4 Viroporin (NSP4) Family (TC 1.A.94)

Bugarcic, A. and J.A. Taylor. (2006). Rotavirus nonstructural glycoprotein NSP4 is secreted from the apical surfaces of polarized epithelial cells. J. Virol. 80: 12343-12349.
Crawford, S.E., J.M. Criglar, Z. Liu, J.R. Broughman, and M.K. Estes. (2019). COPII Vesicle Transport Is Required for Rotavirus NSP4 Interaction with the Autophagy Protein LC3 II and Trafficking to Viroplasms. J. Virol. 94:.
Gallaher, W.R. and R.F. Garry. (2015). Modeling of the Ebola virus delta peptide reveals a potential lytic sequence motif. Viruses 7: 285-305.
Hyser, J.M. and M.K. Estes. (2015). Pathophysiological Consequences of Calcium-Conducting Viroporins. Annu Rev Virol 2: 473-496.
Hyser, J.M., B. Utama, S.E. Crawford, and M.K. Estes. (2012). Genetic divergence of rotavirus nonstructural protein 4 results in distinct serogroup-specific viroporin activity and intracellular punctate structure morphologies. J. Virol. 86: 4921-4934.
Hyser, J.M., B. Utama, S.E. Crawford, J.R. Broughman, and M.K. Estes. (2013). Activation of the endoplasmic reticulum calcium sensor STIM1 and store-operated calcium entry by rotavirus requires NSP4 viroporin activity. J. Virol. 87: 13579-13588.
Hyser, J.M., M.R. Collinson-Pautz, B. Utama, and M.K. Estes. (2010). Rotavirus disrupts calcium homeostasis by NSP4 viroporin activity. MBio 1:.
Pham, T., J.L. Perry, T.L. Dosey, A.H. Delcour, and J.M. Hyser. (2017). The Rotavirus NSP4 Viroporin Domain is a Calcium-conducting Ion Channel. Sci Rep 7: 43487.
Scott, C. and S. Griffin. (2015). Viroporins: structure, function and potential as antiviral targets. J Gen Virol 96: 2000-2027.
Seo, N.S., C.Q. Zeng, J.M. Hyser, B. Utama, S.E. Crawford, K.J. Kim, M. Höök, and M.K. Estes. (2008). Integrins alpha1beta1 and alpha2beta1 are receptors for the rotavirus enterotoxin. Proc. Natl. Acad. Sci. USA 105: 8811-8818.